IMP biosynthesis via salvage pathway in Streptococcus agalactiae serotype V (strain ATCC BAA-611 / 2603 V/R)

Class: Purine metabolism

Sub-pathway: IMP from hypoxanthine
Step 1 of 1: Hypoxanthine-guanine phosphoribosyltransferase, gene hpt (SAG0015), UniProt Q8E2H3, EC 2.4.2.8
  hypoxanthine + 5-phospho-alpha-D-ribose 1-diphosphate => IMP + diphosphate [RHEA:17973]
  guanine + 5-phospho-alpha-D-ribose 1-diphosphate => GMP + diphosphate [RHEA:25424]
  Cofactors: Mg(2+)
  Location: Cytoplasm
  Evidence for the pathway: by similarity
